Glaucolide B
KEGG compound C09465

[Properties]
Formula: C21H26O10
Exact mass: 438.1526
Mol weight: 438.42

[Classification]
Phytochemical compounds > Terpenoids > Sesquiterpenoids (C15) > Germacrenes

[Cross-references]
CAS: 11091-27-3
PubChem: 11656
KNApSAcK: C00003291
NIKKAJI: J14.585H
